MNXR153237: Cobalt precorrin 5a deacetylation

Reaction: H(+) + Cobalt-precorrin-5b + acetaldehyde = Co-precorrin-5A + H2O
Mass and charge balanced.
Compounds:
- H(+) (MNXM1; mnx:PROTON), H, charge 1, SMILES [H+]
- Cobalt-precorrin-5b (MNXM736809; biggM:codscl5b), C43H42CoN4O16, charge -8, SMILES C[C@]1(CC(=O)[O-])C(CCC(=O)[O-])=C2C[C@@]3(C)C(CC(=O)[O-])=C(CCC(=O)[O-])C4=CC5=[N+]6C(=C7N8C(=CC1=[N+]2[Co-2]86N43)[C@@H](CCC(=O)[O-])[C@]7(C)CC(=O)[O-])[C@H](CC(=O)[O-])[C@@]5(C)CCC(=O)[O-]
- acetaldehyde (MNXM75; chebi:15343), C2H4O, charge 0, SMILES CC=O
- Co-precorrin-5A (MNXM2508; chebi:60062), C45H45CoN4O16, charge -7, SMILES CC1OC(=O)C[C@@]2(C)[C@H](CCC(=O)[O-])C3=CC4=[N+]5C(=C(CCC(=O)[O-])[C@]4(C)CC(=O)[O-])C[C@@]4(C)C(CC(=O)[O-])=C(CCC(=O)[O-])C6=CC7=[N+]8C(=C(CC(=O)[O-])[C@@]7(C)CCC(=O)[O-])C12N3[Co-2]58N64
- H2O (WATER; mnx:WATER), H2O, charge 0, SMILES [H]O[H]
EC numbers: 3.7.1.12 (cobalt-precorrin 5A hydrolase)

The same reaction in each source database:
- BiGG CODSCL5DA (Cobalt precorrin 5a deacetylation): Acetaldehyde + H+ + Cobalt-precorrin-5b = H2O H2O + Cobalt-precorrin-5a
